slc22a7b.2 (ZFIN:ZDB-GENE-030131-9391)
Organism: Danio rerio
Type: Gene Ontology causal activity model

Other statements:
- slc22a7b.2 (located in plasma membrane) [direct assay: PMID 29030288]